SKAP2
Organism: Homo sapiens

Complexes listed under this subunit:
- SKAP2 x4, PTPN22 x4 [PDB; PDB:3omh]